Glycan: (Gal)4 (GalNAc)1 (GlcNAc)3 (Ser/Thr)1
KEGG glycan G04906

Properties
Mass: 1461.3 (Ser/Thr)
Composition: (Gal)4 (GalNAc)1 (GlcNAc)3 (Ser/Thr)1

Cross-references
CCSD
GlyTouCan: G60799ZL
JCGGDB: JCGG-STR024504
